A KEGG ortholog group

[Pathways]
Base excision repair (map03410)
Apoptosis (map04210)

[Functional classification]
KEGG Orthology (KO) > Brite Hierarchies > Protein families: genetic information processing > DNA replication proteins
KEGG Orthology (KO) > Brite Hierarchies > Protein families: genetic information processing > Chromosome and associated proteins
KEGG Orthology (KO) > Brite Hierarchies > Protein families: genetic information processing > DNA repair and recombination proteins
Enzymes > 2. Transferases > 2.4  Glycosyltransferases > 2.4.2  Pentosyltransferases > 2.4.2.30  NAD+ ADP-ribosyltransferase
DNA replication proteins > Eukaryotic type > DNA Replication Termination Factors > Other termination factors
Chromosome and associated proteins > Eukaryotic type > Centrosome formation proteins > Centriole proteins
DNA repair and recombination proteins > Eukaryotic type > SSBR (single strand breaks repair) > BER (base exicision repair) > Other BER factors

Name of this ortholog: poly [ADP-ribose] polymerase 2
KEGG ortholog K28005
Symbol: PARP2
EC: 2.4.2.30

[Genes in model organisms]
Homo sapiens (human): PARP2
Mus musculus (house mouse): Parp2
Caenorhabditis elegans (nematode): parp-2
Arabidopsis thaliana (thale cress): PARP2
Rattus norvegicus (rat): Parp2
Danio rerio (zebrafish): parp2
Oryza sativa japonica (Japanese rice): 4326478, ADPRT-2-A

[Cross-references]
GO: 0003950

[References]
Ame JC et al. PARP-2, A novel mammalian DNA damage-dependent poly(ADP-ribose) polymerase. J Biol Chem 274:17860-8 (1999) doi:10.1074/jbc.274.25.17860
